Curated chemical-gene interactions, Comparative Toxicogenomics Database
Organism: Rattus norvegicus

The compound results in increased expression of protein:
- Gpt (PMID 34517062)

Effects on cell and tissue processes:
- the compound affects acetate metabolic process, in Liver (PMID 34517062)
- the compound affects acetate metabolic process, in Kidney (PMID 34517062)
- [the compound affects acetate metabolic process] which results in decreased abundance of Acetates, in Kidney (PMID 34517062)
- [the compound affects acetate metabolic process] which results in increased abundance of Acetates, in Liver (PMID 34517062)
- the compound affects acetoin metabolic process, in Serum (PMID 34517062)
- [the compound affects acetoin metabolic process] which results in increased abundance of Acetoin, in Serum (PMID 34517062)
- the compound affects amide metabolic process, in Liver (PMID 34517062)
- the compound affects amide metabolic process, in Kidney (PMID 34517062)
- [the compound affects amide metabolic process] which results in decreased abundance of Acetaminophen, in Kidney (PMID 34517062)
- [the compound affects amide metabolic process] which results in increased abundance of Acetaminophen, in Liver (PMID 34517062)
- the compound affects amino acid metabolic process, in Serum (PMID 34517062)
- the compound affects amino acid metabolic process, in Liver (PMID 34517062)
- the compound affects amino acid metabolic process, in Kidney (PMID 34517062)
- [the compound affects amino acid metabolic process] which results in decreased abundance of Alanine, in Kidney (PMID 34517062)
- [the compound affects amino acid metabolic process] which results in decreased abundance of Glycine, in Kidney (PMID 34517062)
- [the compound affects amino acid metabolic process] which results in decreased abundance of Histidine, in Liver (PMID 34517062)
- [the compound affects amino acid metabolic process] which results in decreased abundance of Isoleucine, in Kidney (PMID 34517062)
- [the compound affects amino acid metabolic process] which results in decreased abundance of Leucine, in Kidney (PMID 34517062)
- [the compound affects amino acid metabolic process] which results in decreased abundance of Phenylalanine, in Kidney (PMID 34517062)
- [the compound affects amino acid metabolic process] which results in decreased abundance of Threonine, in Serum (PMID 34517062)
- [the compound affects amino acid metabolic process] which results in decreased abundance of Valine, in Kidney (PMID 34517062)
- [the compound affects amino acid metabolic process] which results in increased abundance of Arginine, in Liver (PMID 34517062)
- [the compound affects amino acid metabolic process] which results in increased abundance of Creatine, in Serum (PMID 34517062)
- [the compound affects amino acid metabolic process] which results in increased abundance of Creatine, in Liver (PMID 34517062)
- [the compound affects amino acid metabolic process] which results in increased abundance of Glutamic Acid, in Liver (PMID 34517062)
- [the compound affects amino acid metabolic process] which results in increased abundance of Glutamine, in Liver (PMID 34517062)
- [the compound affects amino acid metabolic process] which results in increased abundance of Homoserine, in Liver (PMID 34517062)
- [the compound affects amino acid metabolic process] which results in increased abundance of Isoleucine, in Serum (PMID 34517062)
- [the compound affects amino acid metabolic process] which results in increased abundance of Isoleucine, in Liver (PMID 34517062)
- [the compound affects amino acid metabolic process] which results in increased abundance of Leucine, in Serum (PMID 34517062)
- [the compound affects amino acid metabolic process] which results in increased abundance of Leucine, in Liver (PMID 34517062)
- [the compound affects amino acid metabolic process] which results in increased abundance of Methionine, in Liver (PMID 34517062)
- [the compound affects amino acid metabolic process] which results in increased abundance of Valine, in Serum (PMID 34517062)
- [the compound affects amino acid metabolic process] which results in increased abundance of Valine, in Liver (PMID 34517062)
- the compound affects butyrate metabolic process, in Serum (PMID 34517062)
- the compound affects butyrate metabolic process, in Liver (PMID 34517062)
- the compound affects butyrate metabolic process, in Kidney (PMID 34517062)
- [the compound affects butyrate metabolic process] which results in decreased abundance of threonic acid, in Kidney (PMID 34517062)
- [the compound affects butyrate metabolic process] which results in increased abundance of 3-Hydroxybutyric Acid, in Serum (PMID 34517062)
- [the compound affects butyrate metabolic process] which results in increased abundance of 3-Hydroxybutyric Acid, in Liver (PMID 34517062)
- [the compound affects butyrate metabolic process] which results in increased abundance of 3-hydroxyisobutyric acid, in Serum (PMID 34517062)
- the compound affects citrate metabolic process, in Serum (PMID 34517062)
- the compound affects citrate metabolic process, in Liver (PMID 34517062)
- [the compound affects citrate metabolic process] which results in decreased abundance of isocitric acid, in Liver (PMID 34517062)
- [the compound affects citrate metabolic process] which results in increased abundance of Citric Acid, in Serum (PMID 34517062)
- the compound affects creatinine metabolic process, in Serum (PMID 34517062)
- [the compound affects creatinine metabolic process] which results in increased abundance of Creatinine, in Serum (PMID 34517062)
- the compound affects cytidine metabolic process, in Liver (PMID 34517062)
- [the compound affects cytidine metabolic process] which results in increased abundance of Cytidine, in Liver (PMID 34517062)
- the compound results in increased detection of oxidative stress (PMID 34517062)
- the compound affects ethanolamine metabolic process, in Liver (PMID 34517062)
- [the compound affects ethanolamine metabolic process] which results in increased abundance of Choline, in Liver (PMID 34517062)
- [the compound affects ethanolamine metabolic process] which results in increased abundance of Ethanolamine, in Liver (PMID 34517062)
- the compound affects formate metabolic process, in Serum (PMID 34517062)
- [the compound affects formate metabolic process] which results in decreased abundance of formic acid, in Serum (PMID 34517062)
- the compound affects fumarate metabolic process, in Liver (PMID 34517062)
- the compound affects fumarate metabolic process, in Kidney (PMID 34517062)
- [the compound affects fumarate metabolic process] which results in increased abundance of fumaric acid, in Liver (PMID 34517062)
- [the compound affects fumarate metabolic process] which results in increased abundance of fumaric acid, in Kidney (PMID 34517062)
- the compound affects glucose metabolic process, in Liver (PMID 34517062)
- [the compound affects glucose metabolic process] which results in decreased abundance of Glucose, in Liver (PMID 34517062)
- the compound affects glutathione metabolic process, in Serum (PMID 34517062)
- [the compound affects glutathione metabolic process] which results in increased abundance of Glutathione, in Serum (PMID 34517062)
- the compound affects hypoxanthine metabolic process, in Liver (PMID 34517062)
- [the compound affects hypoxanthine metabolic process] which results in increased abundance of Hypoxanthine, in Liver (PMID 34517062)
- the compound affects inosine metabolic process, in Liver (PMID 34517062)
- the compound affects inosine metabolic process, in Kidney (PMID 34517062)
- [the compound affects inosine metabolic process] which results in increased abundance of Inosine, in Liver (PMID 34517062)
- [the compound affects inosine metabolic process] which results in increased abundance of Inosine, in Kidney (PMID 34517062)
- the compound affects lactate metabolic process, in Liver (PMID 34517062)
- [the compound affects lactate metabolic process] which results in decreased abundance of Lactic Acid, in Liver (PMID 34517062)
- the compound affects L-ascorbic acid metabolic process, in Liver (PMID 34517062)
- [the compound affects L-ascorbic acid metabolic process] which results in increased abundance of Ascorbic Acid, in Liver (PMID 34517062)
- the compound affects methanol metabolic process, in Serum (PMID 34517062)
- [the compound affects methanol metabolic process] which results in increased abundance of Methanol, in Serum (PMID 34517062)
- the compound affects uridine metabolic process, in Liver (PMID 34517062)
- the compound affects uridine metabolic process, in Kidney (PMID 34517062)
- [the compound affects uridine metabolic process] which results in increased abundance of Uridine, in Liver (PMID 34517062)
- [the compound affects uridine metabolic process] which results in increased abundance of Uridine, in Kidney (PMID 34517062)
- the compound affects xanthine metabolic process, in Liver (PMID 34517062)
- [the compound affects xanthine metabolic process] which results in increased abundance of Xanthine, in Liver (PMID 34517062)

Compound: Clay (MeSH D000077215)
